1-pentyl-3-(1-naphthoyl)indole
Rattus norvegicus, Comparative Toxicogenomics Database, MeSH C552597

Interactions in context:
- 1-pentyl-3-(1-naphthoyl)indole binds to and results in increased activity of CNR1 protein (PMID 26686391)

Effects on cell and tissue processes:
- 1-pentyl-3-(1-naphthoyl)indole results in decreased action potential, in Hippocampus, Neurons, Cells, Cultured (PMID 27262380)
- 1-pentyl-3-(1-naphthoyl)indole inhibits the reaction [Magnesium affects cellular calcium ion homeostasis], in Hippocampus, Neurons, Cells, Cultured (PMID 27262380)
- Rimonabant affects the reaction [1-pentyl-3-(1-naphthoyl)indole inhibits the reaction [Magnesium affects cellular calcium ion homeostasis]], in Hippocampus, Neurons, Cells, Cultured (PMID 27262380)
- 1-pentyl-3-(1-naphthoyl)indole results in increased heat dissipation, in Body Regions (PMID 28846955)
- Rimonabant inhibits the reaction [1-pentyl-3-(1-naphthoyl)indole results in increased heat dissipation], in Body Regions (PMID 28846955)
